D-myo-inositol (1,4,5)-trisphosphate degradation

Organism: Arabidopsis thaliana
Source: AraCyc 15.0

Reaction steps:
1. H2O + D-myo-inositol (1,4,5)-trisphosphate => D-myo-inositol (1,4)-bisphosphate + phosphate (EC 3.1.3.56; 3.1.3.56-RXN)
   enzyme: Ins(1,4,5)P3 5-phosphatase, encoded by 5PTase14 (AT2G31830.2); activated by Mg2+; Km D-myo-inositol (1,4,5)-trisphosphate 395 µM; evidence: computational, experimental, PMID 15574849. Note: The Vmax with D-myo-inositol (1,4,5)-trisphosphate is 429 pmol/µg/min [PMID 15574849].
   enzyme: D-myo-inositol (1,4,5)-trisphosphate 5-phosphatase, encoded by IP5P1 (AT1G34120.2); evidence: computational, experimental, PMID 11402208
   enzyme: Ins(1,4,5)P3 5-phosphatase, encoded by AT2G43900.2; evidence: computational
   enzyme: Ins(1,4,5)P3 5-phosphatase, encoded by 5PTase12 (AT2G43900.1); activated by Mg2+; Km D-myo-inositol (1,4,5)-trisphosphate 223 µM; evidence: computational, experimental, PMID 15574849. Note: The Vmax with D-myo-inositol (1,4,5)-trisphosphate is 244 pmol/µg/min [PMID 15574849].
   enzyme: inositol-polyphosphate 5-phosphatase, encoded by AT1G05470.1, AT1G47510.1, AT1G71710.1; evidence: computational
   enzyme: inositol-polyphosphate 5-phosphatase, encoded by AT4G18010.1; evidence: computational, experimental, PMID 11340187
   enzyme: Ins(1,4,5)P3 5-phosphatase, encoded by 5PTase13 (AT1G05630.1); activated by Mg2+; Km D-myo-inositol (1,4,5)-trisphosphate 651 µM; evidence: computational, experimental, PMID 15574849. Note: The Vmax with D-myo-inositol (1,4,5)-trisphosphate is 560 pmol/µg/min [PMID 15574849].
2. D-myo-inositol (1,4)-bisphosphate + H2O => phosphate + 1D-myo-inositol 4-monophosphate (EC 3.1.3.57; 3.1.3.57-RXN)
   enzyme: inositol-1,4-bisphosphate 1-phosphatase, encoded by AT5G63980.1, AT4G05090.1, AT5G63990.1, AT5G64000.1, AT5G09290.1; evidence: computational
3. 1D-myo-inositol 4-monophosphate + H2O => myo-inositol + phosphate (EC 3.1.3.25; RXN-10952)
   no enzyme is linked to this step in the database

Genes (16): 5PTase14, IP5PI, 5PTase12, CVP2, IP5PII, 5PTASE13, 5PTASE11, AT1G71710, SAL1, AT4G05090, AT5G63990, SAL2, AT5G09290, IMPL2, IMPL1, VTC4

Identifier: PWY-6363
Pathway class: Cyclitol Degradation
Evidence: author statement
References: PMID 15574849, 11402208

Summary:
D-myo-inositol (1,4,5)-trisphosphate is a secondary messenger molecule used in signal transduction and lipid signaling in eukaryotic cells. It mediates the biological response of a large number of hormones and neurotransmitters in target cells by regulating calcium release from intracellular stores. D-myo-inositol (1,4,5)-trisphosphate is synthesized by hydrolysis of phosphatidylinositol 4,5-bisphosphate (PIP2), a phospholipid that is located in the plasma membrane, by the action of phospholipase C, as described in D-myo-inositol (1,4,5)-trisphosphate biosynthesis.

Once formed, the levels of D-myo-inositol (1,4,5)-trisphosphate are tightly regulated by two mechanisms.

In the first mechanism, which is described in this pathway, the compound is dephosphorylated in three successive steps, via D-myo-inositol (1,4)-bisphosphate and 1D-myo-inositol 4-monophosphate [PMID 6285891, 6095097], providing myo-inositol that can be recycled to the plasma membrane as posphatidylinositol.

In the second mechanism, D-myo-inositol (1,4,5)-trisphosphate is phosphorylated further to generate additional phosphoinositol compounds, many of which play key roles in various cellular processes (see D-myo-inositol (1,3,4)-trisphosphate biosynthesis).
